Relationship between oxidative stress and COVID-19 severity: A systematic review and meta-analysis
Relationship between oxidative stress and COVID-19 severity: A systematic review and meta-analysis. Mohammad Shah Alam, et al. J Adv Vet Anim Res. 2025 Sep;12(3). PMC12665307, F5

Potential mechanisms of oxidative stress and COVID–19 severity caused by SARS-CoV-2. SARS-CoV-2 blocks ACE–2 from converting Ang II to Ang 1–7, promoting ROS generation. Moreover, SARS-CoV-2 infection directly increases the production of ROS by increasing the NLR via activation of the NADPH oxidase pathway. The oxidative stress causes endothelial cell dysfunction that activates the blood coagulation cascade, leading to thrombosis associated with disease severity

Automatic matches of the figure's words to Homo sapiens gene names (unchecked): ACE2, ANGPT2, VPS51, ANGPTL3, ANGPT1, TM7SF2, ANGPTL1, ANGPT4
